17-Oxosparteine (cpd19428) in ModelSEED biochemistry

formula C15H25N2O, charge 1, mass 248.0; SMILES O=C1[C@@H]2C[C@@H](C[NH+]3CCCC[C@H]23)[C@@H]2CCCCN12; InChIKey YQMWQSMYVPLYDI-RFQIPJPRSA-O

KEGG C18158

Formed in:
- 4 Pyruvate + 3 Cadaverine => 3 H2O + 4 L-Alanine + H+ + 17-Oxosparteine (rxn15918)
Consumed in:
- 17-Oxosparteine <=> Lupanine (rxn15919)